Pathway figure: Innate immune dysfunction in rosacea
Paper: Topical Ivermectin 10 mg/g and Oral Doxycycline 40 mg Modified-Release: Current Evidence on the Complementary Use of Anti-Inflammatory Rosacea Treatments. Martin Steinhoff, et al. Adv Ther. 2016;33(9):1481-1501. PMC5020118, F1
Text mining of the figure suggests these Homo sapiens genes: TLR2, FGF2, TRPV1, TRPA1, KLK5
Text mining of the figure suggests these Mus musculus genes: Tlr2, Fgf2, Trpv1, Trpa1, Klk5

Caption: Innate immune dysfunction in rosacea. Overview of innate immune-mediated inflammatory responses in rosacea. UV light activates the vitamin D pathway, leading to increased levels of cathelicidin. Activation of TLR2 leads to increased levels and activity of KLKs (e.g., KLK5), resulting in increased cleavage of cathelicidin to form LL-37, causing release of pro-inflammatory cytokines; mast cell activation, and macrophage and neutrophil chemotaxis. In response to trigger factors (e.g., stress, spices, exercise, noxious cold, and heat), TRPV1 and/or TRPA1 channels become activated, inducing neuropeptide responses, which activate/amplify the inflammatory response leading to the signs and symptoms of rosacea. KLKs kallikreins, MMPs matrix metalloproteinases, TLR2 toll-like receptor 2, ROS reactive oxygen species, UV ultraviolet.Modified from Yamasaki et al. [, , ], Two et al. [], Muto et al. [], Reinholz et al. [], and Steinhoff et al. []
